Pathway: L-isoleucine biosynthesis
Organism: Campylobacter jejuni subsp. jejuni serotype O:23/36 (strain 81-176)

Class: Amino-acid biosynthesis

Sub-pathway: L-isoleucine from 2-oxobutanoate
Step 2 of 4: Ketol-acid reductoisomerase (NADP(+)), gene ilvC (CJJ81176_0660), UniProt A1VYZ2, EC 1.1.1.86
  (2R)-2,3-dihydroxy-3-methylbutanoate + NADP(+) = (2S)-2-acetolactate + NADPH + H(+) [RHEA:22068]
  (2R,3R)-2,3-dihydroxy-3-methylpentanoate + NADP(+) = (S)-2-ethyl-2-hydroxy-3-oxobutanoate + NADPH + H(+) [RHEA:13493]
  Cofactors: Mg(2+)
  Function: Involved in the biosynthesis of branched-chain amino acids (BCAA). Catalyzes an alkyl-migration followed by a ketol-acid reduction of (S)-2-acetolactate (S2AL) to yield (R)-2,3-dihydroxy-isovalerate. In the isomerase reaction, S2AL is rearranged via a Mg-dependent methyl migration to produce 3-hydroxy-3-methyl-2-ketobutyrate (HMKB). In the reductase reaction, this 2-ketoacid undergoes a metal-dependent reduction by NADPH to yield (R)-2,3-dihydroxy-isovalerate.
  Evidence for the pathway: by sequence model
Step 3 of 4: Dihydroxy-acid dehydratase, gene ilvD (CJJ81176_0039), UniProt A1VX91, EC 4.2.1.9
  (2R)-2,3-dihydroxy-3-methylbutanoate => 3-methyl-2-oxobutanoate + H2O [RHEA:24809]
  (2R,3R)-2,3-dihydroxy-3-methylpentanoate => (S)-3-methyl-2-oxopentanoate + H2O [RHEA:27694]
  Cofactors: [2Fe-2S] cluster, Mg(2+)
  Function: Functions in the biosynthesis of branched-chain amino acids. Catalyzes the dehydration of (2R,3R)-2,3-dihydroxy-3-methylpentanoate (2,3-dihydroxy-3-methylvalerate) into 2-oxo-3-methylpentanoate (2-oxo-3-methylvalerate) and of (2R)-2,3-dihydroxy-3-methylbutanoate (2,3-dihydroxyisovalerate) into 2-oxo-3-methylbutanoate (2-oxoisovalerate), the penultimate precursor to L-isoleucine and L-valine, respectively.
  Evidence for the pathway: by sequence model
